MNXR158615: Acyl Coenzyme A Oxidase

Reaction: docosanoyl-CoA + O2 = H2O2 + (2E)-docosenoyl-CoA
Mass and charge balanced.
Compounds:
- docosanoyl-CoA (MNXM726559; chebi:65059), C43H74N7O17P3S, charge -4, SMILES CCCCCCCCCCCCCCCCCCCCCC(=O)SCCNC(=O)CCNC(=O)[C@H](O)C(C)(C)COP(=O)([O-])OP(=O)([O-])OC[C@H]1O[C@@H](N2C=NC3=C2N=CN=C3N)[C@H](O)[C@@H]1OP(=O)([O-])[O-]
- O2 (MNXM735438; chebi:15379), O2, charge 0, SMILES O=O
- H2O2 (MNXM732620; chebi:16240), H2O2, charge 0, SMILES [H]OO[H]
- (2E)-docosenoyl-CoA (MNXM741760; chebi:74692), C43H72N7O17P3S, charge -4, SMILES CCCCCCCCCCCCCCCCCCC/C=C/C(=O)SCCNC(=O)CCNC(=O)[C@H](O)C(C)(C)COP(=O)([O-])OP(=O)([O-])OC[C@H]1O[C@@H](N2C=NC3=C2N=CN=C3N)[C@H](O)[C@@H]1OP(=O)([O-])[O-]
EC numbers: 1.3.3.6 (acyl-CoA oxidase)

The same reaction in each source database:
- BiGG HMR_3066 (Acyl Coenzyme A Oxidase): Hydrogen peroxide + Trans-docos-2-enoyl-CoA = O2 O2 + Docosanoyl Coenzyme A
- Rhea 78571: docosanoyl-CoA + O2 = (2E)-docosenoyl-CoA + H2O2
- ModelSEED rxn35686 (acyl-CoA oxidase; ACYL-COA-OXIDASE-RXN.c.metaexp.CPD-10279_CPD-14281; acyl coenzyme A oxidase; acyl-CoA:oxygen 2-oxidoreductase; fatty acyl-CoA oxidase; fatty acyl-coenzyme A oxidase): O2 + Behenoyl-CoA = H2O2 + (2E)-docosenoyl-CoA
- ModelSEED rxn35694 (acyl-CoA oxidase; ACYL-COA-OXIDASE-RXN.x.metaexp.CPD-10279_CPD-14281; acyl coenzyme A oxidase; acyl-CoA:oxygen 2-oxidoreductase; fatty acyl-CoA oxidase; fatty acyl-coenzyme A oxidase): O2 + Behenoyl-CoA = H2O2 + (2E)-docosenoyl-CoA
- VMH HMR_3066: O2 + docosanoylcoa => Hydrogen peroxide + trans-docos-2-enoyl-CoA
